Organism: Homo sapiens
Source: CSPA celltype, cell type

Members (311):
1. ABCA1, ACE, ADAM10, ADAM17, ADAM22, ADCY3, ADCY9, ADGRA3, ADGRE2, ADGRE5, ADGRG1, ALCAM, ANGPT1, ANO6, ANTXR1, APCDD1, AQP1, ATG9A, ATL1, ATP1B1, ATP1B2, ATP1B3, BCAM, BGN, BIRC6, BSG, BST2, BTN2A1, C1orf159, CACHD1, CACNA2D2, CADM1, CADM4, CD109, CD19, CD200, CD22, CD274, CD276, CD34, CD37, CD38, CD40, CD44, CD46, CD47, CD48, CD53, CD55, CD58
2. CD59, CD63, CD69, CD70, CD72, CD74, CD79B, CD82, CD84, CD86, CD96, CDCP1, CDH2, CEACAM1, CEACAM6, CELSR2, CEMIP2, CHST6, CLDND1, CLEC12A, CLEC14A, CLEC2B, CLEC2D, CNNM2, CNNM4, CNTNAP2, COL12A1, COL6A6, COLEC12, CPM, CR2, CSF2RB, CYBB, DAG1, DCBLD1, DPEP1, DPP4, DSG2, ECE1, EFNA4, EFNB1, ELFN2, EMB, EMC1, ENG, ENPP1, ENTPD1, EPHA3, EPHB3, EPHB4
3. ESAM, F11R, F2RL3, F3, FAM171A1, FAM234A, FAS, FAT1, FCGR3B, FGFR1, FGFR2, FGFRL1, FLRT1, FLT3, FLT4, FN1, GLG1, GOLM2, GP5, GPC1, GPM6B, GPR132, GPR155, GUSB, HLA-DPA1, HLA-DPB1, HLA-DQB2, HLA-DRA, HLA-DRB1, HLA-DRB3, HLA-DRB4, HLA-DRB5, HLA-E, HLA-F, HS2ST1, HYOU1, ICAM1, ICAM2, ICAM3, ICAM5, ICOSLG, IFNAR1, IFNAR2, IFNGR1, IGF1R, IGF2R, IGSF3, IGSF8, IL10RB, IL17RA
4. IL1R2, IL1RAP, IL2RG, IL3RA, IL6ST, IL7R, INSR, INTS12, ITGA2, ITGA4, ITGA5, ITGA6, ITGA8, ITGA9, ITGAL, ITGAM, ITGAV, ITGB1, ITGB2, JAG1, JAM2, KCNA3, KCNK17, KIAA1549, KIRREL1, L1CAM, LAIR1, LAMA1, LAMA3, LAMP1, LAMP2, LGALS3BP, LILRA1, LILRB1, LNPEP, LPAR5, LRP1, LRRC15, LRRC25, LRRC8A, LRRC8B, LRRC8C, LSAMP, LTBR, LY75, LY9, M6PR, MCAM, MELTF, MERTK
5. MILR1, MME, MPO, MPZL1, MRC1, MRC2, MSR1, NCAM1, NCSTN, NECTIN1, NEO1, NLGN1, NPTN, NRP1, NRP2, NT5E, NUP210, P2RY8, PACC1, PCDH9, PDCD1, PDE4B, PDGFRB, PECAM1, PIEZO1, PLAUR, PLD4, PLVAP, PLXNA1, PLXNB1, PLXNB2, PLXNC1, PLXND1, PRNP, PROM1, PTGER2, PTGFRN, PTK7, PTPRC, PTPRF, PTPRJ, PVR, ROR1, RPL35A, RPN1, RTN4R, S1PR4, SCARB1, SCARB2, SDK1
6. SDK2, SEL1L, SELL, SEMA4D, SERINC1, SIRPA, SLAMF1, SLAMF6, SLC11A2, SLC12A2, SLC12A6, SLC15A4, SLC19A1, SLC19A2, SLC1A4, SLC1A5, SLC22A16, SLC22A4, SLC22A5, SLC26A2, SLC29A1, SLC29A2, SLC2A1, SLC2A5, SLC39A10, SLC39A14, SLC39A6, SLC39A8, SLC3A2, SLC43A3, SLC44A2, SLC4A7, SLC5A3, SLC7A1, SLC9A1, SLC9A7, SMO, SORL1, SORT1, SPPL2B, SSR2, STT3B, SUN2, SYPL1, TBXA2R, TENM4, TFRC, TGFBR2, THBS1, THY1
7. TLR1, TLR2, TM9SF3, TMEM30A, TMEM87A, TPBG, TSPAN13, TSPAN3, TTYH3, UQCRC2, VNN1

Category: B_ALL